# General transcription factor IIIB complex subunits
Organism: Homo sapiens
Source: HGNC, mainclass

Members (4):
- BDP1, BRF1, BRF2, TBP